N-acetylglucosamine degradation II (MetaCyc pathway; reactions matched in BKMS-react)

- glucokinase (EC 2.7.1.2) [Saccharomyces cerevisiae S288C EMI2, GLK1; Escherichia coli K-12 glk; Bacillus subtilis subsp. subtilis str. 168 glcK]; N-acetylglucosamine kinase (EC 2.7.1.59) [Homo sapiens NAGK; Mus musculus Nagk; Saccharomyces cerevisiae S288C NGK1; Escherichia coli K-12 nagK]; hexokinase (EC 2.7.1.1) [Homo sapiens HKDC1, HK1, HK2, HK3, GCK; Mus musculus Hkdc1, Hk1, Hk2, Hk3, Gck; Saccharomyces cerevisiae S288C HXK1, HXK2; Arabidopsis thaliana HXK1, HXK2, HXK3, At3g20040, At1g47840, At4g37840]: ATP + N-acetyl-D-glucosamine = ADP + N-acetyl-D-glucosamine 6-phosphate
   note: natural substrates
   ids: KEGG R01201; MetaCyc N-ACETYLGLUCOSAMINE-KINASE-RXN; SABIO-RK 1435; BRENDA BR47789
Gene names in square brackets are Swiss-Prot proteins with that EC number.